The Transmembrane Protease Serine 3 (TMPRSS3) Family (TC 8.A.131)
============================================================

Transporter Classification Database family. Class 8: Accessory Factors Involved in Transport; subclass 8.A: Auxiliary transport proteins.

The Transmembrane Protease Serine (TMPRSS) Family

TMPRSS3 is a serine protease that plays a role in hearing. It acts as a permissive factor for cochlear hair cell survival and activation at the onset of hearing and is required for saccular hair cell survival. It activates ENaC channels (Guipponi et al. 2002). Important signaling pathways in the inner ear are controlled by proteolytic cleavage and suggest: (i) the existence of an auto-catalytic processing by which TMPRSS3 becomes active, and (ii) that ENaC is a substrate of TMPRSS3 in the inner ear. Missense mutations in TMPRSS3 greatly diminish the proteolytic activity of TMPRSS3, and this explains the importance of the protease in nonsyndromic hearing loss (NSHL) (Wong et al. 2020).

Corin of Homo sapiens is a protease of 1042 aas with an N-terminal TMS, also called atrial natriuretic peptide-converting enzyme. It is a serine-type endopeptidase involved in atrial natriuretic peptide (NPPA) and brain natriuretic peptide (NPPB) processing (Yan et al. 2000, Jiang et al. 2011, Peng et al. 2011). It converts through proteolytic cleavage the non-functional propeptides NPPA and NPPB into their active hormones, ANP and BNP(1-32), respectively, thereby regulating blood pressure in the heart and promoting natriuresis, diuresis and vasodilation (Yan et al. 2000). Proteolytic cleavage of pro-NPPA also plays a role in female pregnancy by promoting trophoblast invasion and spiral artery remodeling in uterus (Cui et al. 2012). CRN also acts as a regulator of sodium reabsorption in the kidney. It is inhibited in a dose-dependent manner by non-specific trypsin-like serine protease inhibitors including benzamidine. It regulates electrolyte homeostasis in eccrine sweat glands (He et al. 2021).